Akt-I-1,2 compound
Homo sapiens, Comparative Toxicogenomics Database, MeSH C501521

Interactions in context:
- [PDK1 protein binds to AKT1 protein] which results in decreased susceptibility to Akt-I-1,2 compound (PMID 20361045)
